Curated chemical-gene interactions, Comparative Toxicogenomics Database
Organism: Homo sapiens

The compound results in decreased activity of protein:
- SLCO2B1 (PMID 33647240)

Effects on cell and tissue processes:
- the compound affects the reaction [TMPRSS2 protein inhibits the reaction [Ammonium Chloride results in decreased viral entry into host cell]], in Kidney, Cell Line (PMID 33676899)
- the compound results in decreased viral process, in Lung (PMID 33676899)
- the compound results in decreased viral process, in Lung, Cell Line, Tumor (PMID 33676899)

Compound: 4-(4-guanidinobenzoyloxy)phenylacetic acid (MeSH C045130)
